# 2-phenylacetamide amidohydrolase
KEGG reaction R02540

## Equation
2-Phenylacetamide + H2O <=> Phenylacetic acid + Ammonia

## Compounds
- H2O (C00001, H2O)
- Ammonia (C00014, NH3)
- 2-Phenylacetamide (C02505, C8H9NO)
- Phenylacetic acid (C07086, C8H8O2)

## Substrate-product pairs
- 2-Phenylacetamide / Phenylacetic acid (RC00010)

## Pathways
- Phenylalanine metabolism (map00360)
- Styrene degradation (map00643)
- Metabolic pathways (map01100)
- Microbial metabolism in diverse environments (map01120)

## Enzymes
- amidase (EC 3.5.1.4)

## Orthologs
- amidase (amiE, K01426): budding yeast AMD2; Arabidopsis AMI1, AT4G34880

## Cross-references
- RHEA: 64823
